Regulated operon: tlpC
Organism: Bacillus subtilis 168
Source: DBTBS 4.1

Genes
Genes Synonyms Direction Genome position Function COG ID
tlpC
- 372771..374492 COG0840NT

Operon evidence: Genome analysis
Reference: Van Sinderen D, et al. (1995), Hanlon DW, et al. (1994)
Comments: Hanlon was not able to locate an obvious transcriptional terminator after tlpC, but notes that tlpC is probably monocistronic as the downstream gene nucA is specific for competence. The terminator proposed by Van Sinderen et al. lacks a T-stretch. BSORF does not contain a Northern blotting result for tlpC. The nucA-nin transcripts listed in BSORF start downstream of tlpC.

Promoters

Binding factor Regulation Location Absolute position Binding seq.(cis-element) Experimental evidence
SigD Promoter ND 374513..374560 CTAAAATAAAACTTTAAACCCAAAAACCCGATAAGTAATATGACCTGC Hanlon DW, et al. (1994): HM SDS-PAGE

Terminator

No Data
